HOXB1 (Homo sapiens): relations recorded in Comparative Toxicogenomics Database
Gene-to-gene relations here were derived automatically, often by joining two papers through a shared chemical. They need not mean that one gene acts on the other.

HOXB1 has its expression controlled by BDNF [PMID 33713149]; GDNF [PMID 33713149]; TGFB3 [PMID 33713149].
HOXB1 is affected by 3',5'-cyclic AMP [PMID 33713149]; CGP 52608 [PMID 28238834]; CHIR 99021 [PMID 31711903]; L-ascorbic acid [PMID 33713149]; Resveratrol [PMID 23557933]; all-trans-retinoic acid [PMID 16038797, 16604517, 16845368, 21934132, 31600526, 34742744]; amosite asbestos [PMID 29626692]; aristolochic acid A [PMID 33212167]; benzo[a]pyrene [PMID 27901495]; bis(2-ethylhexyl) phthalate [PMID 31163220]; copper(II) sulfate [PMID 19549813]; crocidolite asbestos [PMID 29626692]; dolutegravir [PMID 34515794]; folic acid [PMID 21867686].
HOXB1 is in a complex with RORA.